Pathway figure: Metabolic scheme of targeted oxylipins
Paper: Neonatal Cord Blood Oxylipins and Exposure to Particulate Matter in the Early-Life Environment: An ENVIRONAGE Birth Cohort Study. Dries S. Martens, et al. Environ Health Perspect. 2017 Apr;125(4):691-698. PMC5381981, F1
Candidate Homo sapiens genes, from OCR of the figure and alias matching: PGD, LTA, LTB, LOX

Caption: Metabolic scheme of targeted oxylipins. Oxylipin synthesis via different biosynthetic pathways, COX, 5-LOX, 12/15-LOX, and CYP from their corresponding precursor fatty acids, arachidonic acid, eicosapentaenoic acid, dihomo-γ-linolenic acid, and linoleic acid (). All shown metabolites were targeted except for 5-HPETE (5-hydroperoxy-eicosatetraenoic acid), LTA4 (Leukotriene A4), and PGH2 (prostaglandin H2) and classified by biosynthetic pathway. Nondetectable targeted oxylipins (17-HDoDE, Resolvin D1, and Resolvin D2) are not shown on the scheme. A list of full metabolite names is provided in Table S4.
